Organism: Homo sapiens

Regulation collected from pathway and interaction resources:
ADRM1+PSMA1+PSMA2+PSMA3+PSMA4+PSMA5+PSMA6+PSMA7+PSMB1+PSMB2+PSMB3+PSMB4+PSMB5+PSMB6+PSMB7+PSMC1+PSMC2+PSMC3+PSMC4+PSMC5+PSMC6+PSMD1+PSMD11+PSMD12+PSMD13+PSMD14+PSMD2+PSMD3+PSMD4+PSMD6+PSMD7+PSMD8+SEM1 complex inhibits [this complex] [SIGNOR; PMID 15571818]

Target: BZLF1+UBA52
Identifier: complex of P03206_P62987